Emerging advances in identifying signal transmission molecules involved in the interaction between Mycobacterium tuberculosis and the host
Emerging advances in identifying signal transmission molecules involved in the interaction between Mycobacterium tuberculosis and the host. Yue Wang, et al. Front Cell Infect Microbiol. 2022;12:956311. PMC9359464, F3

Mechanism by which MTB-PtpA enters the host cell nucleus to inhibit natural immune function. MTB PtpA is secreted into the host cell to bind ubiquitin molecules and is activated, and activated PtpA can inhibit the transcription of TNFRSF8 in the host nucleus, thus inhibiting the NF-κB signaling pathway. PtpA can also bind directly to the promoter region of the GADD45A or RNF187 gene and inhibit its transcription, dephosphorylating p-JNK and p-p38 to inhibit the activation of the JNK/p38 signaling pathway. (TNFRSF8, a member of the TNF-receptor superfamily; Trim27, belonging to E3 ubiquitin ligase family, can activate JNK/p38 signal pathway of host cells in a ubiquitin ligase activity dependent manner; GADD45A, a regulator of p38 MAPKs by inhibiting p38 phosphorylation and activity).

Text mining of the figure suggests these Homo sapiens genes: TNFRSF8, PTPA, GADD45A, TRIM27
